Increase, Apoptosis leads to Occurrence, renal proximal tubular necrosis
Key event relationship 2645, AOP-Wiki
Upstream event: Increase, Apoptosis
Downstream event: Occurrence, renal proximal tubular necrosis

Part of:
- Kidney failure induced by inhibition of mitochondrial electron transfer chain through apoptosis, inflammation and oxidative stress pathways (AOP 447)